A KEGG ortholog group

This ortholog is dachshund.
KEGG ortholog K28157
Symbol: DACH

Genes in model organisms:
* Homo sapiens (human): DACH2, DACH1
* Mus musculus (house mouse): Dach1, Dach2
* Drosophila melanogaster (fruit fly): dac
